Candidate Homo sapiens genes, from OCR of the figure and alias matching: MFGE8, TWIST1, STAT3, SEL1L, OS9, HIF1A

Caption: Schematic representation of the possible roles of TBC1D9 (A) and MFGE8 (B). (A) TBC1D9, a GTPase activating protein, inactivates ARL8. When active, ARL8 localizes on the lysosomal membrane and regulates the lysosomal positioning on microtubules that leads to trafficking of lysosome to periphery, therefore resulting in cell migration. ARL8 is essential for membrane repair and extracellular matrix remodelling by controlling the exocytosis of lysosome. ARL8 bound lysosomes are also recruited to the circulating triacylglycerides and cholesterol esters, which are internalized by lysosomes and broken down into fatty acids and glycerol, respectively, leading to continuous ATP production essential for cell proliferation. A study have also shown that lysosomal exocytosis is essential for correct mitosis. PLK1 has a role in microtubule nucleation and mitosis. In the present study, a PLK1 interaction with TBC1D9 has been identified, which could possibly lead to inactive PLK1 by controlling its disassociation from its partners. This hypothesis however needs to be verified. (B) MFGE8 is known to interact with phosphatidylserine which is expressed in the apoptotic cells. After interaction, the complex binds to the integrin on the macrophages. This binding results in more secretion of MFGE8. MFGE8 activates effrocytosis of apoptotic cells. The process of effrocytosis and MFGE8 itself activates STAT3, leading to M2 polarization, tumor promotion and cancer stem cell activation. The apoptotic signaling also induces ER stress, resulting in tolerogenic phagocytosis, which also secretes MFGE8. This leads to EMT, invasion, mitosis by twist induction or survival and resistance to death by activation of the PI3K/AKT pathway. Upon ER stress induction, HIF1α is induced. This might be due to the interaction of secreted MFGE8 with HIF1α inhibitor OS9, therefore releasing HIF1α, resulting in tumor growth and metastasis. MFGE8 also binds to SEL1L, whose increased expression has been seen in metastasis and cancer stem cell activation. The mechanism by which MFGE8 might regulate SEL1L is an open question.
Paper: Machine learning analysis identifies genes differentiating triple negative breast cancers. Charu Kothari, et al. Sci Rep. 2020;10:10464. PMC7320018, F6
Pathway figure: Possible roles of TBC1D9 (A) and MFGE8 (B)
